Caption: The carbon catabolite repression pathway. a When hexoses are absent, the Snf1 kinase is active and phosphorylates Mig1, which localizes to the cytoplasm. This enables expression from promoters, such as the SUC2 and HXK1 promoter. b Available hexoses are transported into the cell by hexose transporters and subsequently phosphorylated by Hxk1, Hxk2 and/or Glk1 enzymes. All hexose-phosphates are isomerized to fructose-6-phosphate and enter glycolysis. Snf1 kinase is inhibited through unknown mechanisms, which relieves the inhibitory phosphorylation of Mig1 and allows it to act as a transcriptional repressor of SUC2 and HXK1 expression in the nucleus. Hxk2 takes part in repression of SUC2 in the nucleus
Paper: Mig1 localization exhibits biphasic behavior which is controlled by both metabolic and regulatory roles of the sugar kinases. Gregor W. Schmidt, et al. Mol Genet Genomics. 2020;295(6):1489-1500. PMC7524853, F1
Pathway figure: Carbon catabolite repression pathway
